Category: Infarction, Middle Cerebral Artery
Organism: Homo sapiens
Source: DisGeNet, disease

Members (33):
- ADORA1, ALOX5, ATF3, C3, CCL2, CCL7, CXCL2, CXCR2, EDN1, FGF21, FOS, GABRA6, HSPD1, ICAM1, IGF1, IL11, IL1B, IL22, IL6, IL6ST, JUNB, MMP9, NGF, PLAT, PLAU, PLD1, S100A5, SERPINH1, SOD2, SPHK2, STAT3, TNFAIP6, XDH